Organism: Salmonella schwarzengrund (strain CVM19633)

Sub-pathway: L-methionine from L-homocysteine (MetE route)
Step 1 of 1: 5-methyltetrahydropteroyltriglutamate--homocysteine methyltransferase, gene metE (SeSA_A4172), UniProt B4TNX3, EC 2.1.1.14
  5-methyltetrahydropteroyltri-L-glutamate + L-homocysteine = tetrahydropteroyltri-L-glutamate + L-methionine [RHEA:21196]
  Cofactors: Zn(2+)
  Evidence for the pathway: by sequence model

Sub-pathway: O-succinyl-L-homoserine from L-homoserine
Step 1 of 1: Homoserine O-succinyltransferase, gene metAS (SeSA_A4393), UniProt B4TQL9, EC 2.3.1.46
  L-homoserine + succinyl-CoA = O-succinyl-L-homoserine + CoA [RHEA:22008]
  Location: Cytoplasm
  Evidence for the pathway: by sequence model

Pathway: L-methionine biosynthesis via de novo pathway (amino-acid biosynthesis) in Salmonella schwarzengrund (strain CVM19633).
